Pathway figure: Dual Effects of Autophagy on Immune Response and Alveolar Bone Metabolism in a Diabetic Environment
Paper: The Role of Autophagy in the Regulation of Bidirectional Relationships in Diabetic Periodontitis. Na Li, et al. J Inflamm Res. 2025;18(NA). PMC12174925, F4
Candidate Homo sapiens genes, from OCR of the figure and alias matching: AGER, MOK, PRKAA1, PRKAA2, PRKAB1, PRKAB2, PRKAG1, PRKAG2, PRKAG3, MTOR, ULK1, SPINK5, IL1B

Caption: Dual Effects of Autophagy on Immune Response and Alveolar Bone Metabolism in a Diabetic Environment. Hyperglycemia influences neutrophil and macrophage autophagy through NADPH oxidase and mTOR/ULK1 signaling pathways, which either exacerbate or alleviate periodontal inflammation. The diabetic environment disrupts the balance between osteoblasts and osteoclasts, activating autophagy to regulate alveolar bone metabolism and leading to bone metabolic disorders. Red upward arrows denote increasing, whereas red downward arrows indicate reducing. Figure 4 was independently designed by the authors using Affinity Designer 2, with all elements created using native software features
